Pathway: hydrogen sulfide biosynthesis
Organism: Escherichia coli (strain K12 / DH10B)

Class: Sulfur metabolism

Sub-pathway: sulfite from sulfate
Step 1 of 3: Sulfate adenylyltransferase subunit 2, gene cysD (ECDH10B_2920), UniProt B1XCS8, EC 2.7.7.4
  sulfate + ATP + H(+) = adenosine 5'-phosphosulfate + diphosphate [RHEA:18133]
  Function: With CysN forms the ATP sulfurylase (ATPS) that catalyzes the adenylation of sulfate producing adenosine 5'-phosphosulfate (APS) and diphosphate, the first enzymatic step in sulfur assimilation pathway. APS synthesis involves the formation of a high-energy phosphoric-sulfuric acid anhydride bond driven by GTP hydrolysis by CysN coupled to ATP hydrolysis by CysD.
  Evidence for the pathway: by sequence model
Step 1 of 3: Sulfate adenylyltransferase subunit 1, gene cysN (ECDH10B_2919), UniProt B1XCS7, EC 2.7.7.4
  sulfate + ATP + H(+) = adenosine 5'-phosphosulfate + diphosphate [RHEA:18133]
  Function: With CysD forms the ATP sulfurylase (ATPS) that catalyzes the adenylation of sulfate producing adenosine 5'-phosphosulfate (APS) and diphosphate, the first enzymatic step in sulfur assimilation pathway. APS synthesis involves the formation of a high-energy phosphoric-sulfuric acid anhydride bond driven by GTP hydrolysis by CysN coupled to ATP hydrolysis by CysD.
  Evidence for the pathway: by sequence model
Step 2 of 3: Adenylyl-sulfate kinase, gene cysC (ECDH10B_2918), UniProt B1XCS6, EC 2.7.1.25
  adenosine 5'-phosphosulfate + ATP = 3'-phosphoadenylyl sulfate + ADP + H(+) [RHEA:24152]
  Function: Catalyzes the synthesis of activated sulfate.
  Evidence for the pathway: by sequence model
Step 3 of 3: Phosphoadenosine 5'-phosphosulfate reductase, gene cysH (ECDH10B_2930), UniProt B1XDH5, EC 1.8.4.8
  [thioredoxin]-disulfide + sulfite + adenosine 3',5'-bisphosphate + 2 H(+) = [thioredoxin]-dithiol + 3'-phosphoadenylyl sulfate [RHEA:11724]
  Location: Cytoplasm
  Function: Catalyzes the formation of sulfite from phosphoadenosine 5'-phosphosulfate (PAPS) using thioredoxin as an electron donor.
  Evidence for the pathway: by sequence model
